Pathway figure: Fatty Acid Signaling in Islet Beta-Cell Adaptation to Normal Pregnancy
Paper: The Role of Fatty Acid Signaling in Islet Beta-Cell Adaptation to Normal Pregnancy. Jee-Hye Kim, et al. Front Endocrinol (Lausanne). 2021;12:799081. PMC8766493, F7
Possible Homo sapiens genes, matched automatically to the figure's text: PC, MAG, TG, FFAR1

Caption: Contribution of glycerolipid/fatty acid cycling (GL/FA) to islet beta-cell adaptation to normal pregnancy. Glucose metabolism promotes insulin secretion via (A) the K+ATP channel dependent triggering pathway, (B) the production of mitochondrial-derived anaplerotic-cataplerotic signaling molecules (eg. via pyruvate (PYR) shuttles), and (C) lipid-signaling molecules such as mono- and diacylglycerols (MAG, DAG) generated by GL/FA cycling. In late rat pregnancy, greater suppression of FA oxidation by glucose, activation of FA esterification processes, and reduced lipolysis to glycerol in islets favor build-up of lipid signaling molecules to amplify insulin secretion. (FFAR1, free fatty acid receptor 1; Mal-CoA, malonyl-CoA; NEFA, non-esterified fatty acid; OAA, oxaloacetate; PC, pyruvate carboxylase; PDH, pyruvate dehydrogenase; PRL-R, prolactin receptor; TCA, tricarboxylic acid).
